Curated chemical-gene interactions, Comparative Toxicogenomics Database
Organism: Mus musculus

The compound results in increased expression of mRNA:
- Abcc2, Abcc4, Cyp2b10, Cyp2c29, Cyp3a11, Myc, Ugt1a1 (PMID 21672546)
- Bax, Ccng1, Cdkn1a, Mdm2, Trp53 (PMID 15346788)
- Cyp1a1, Cyp1a2 (PMID 10887293)

The compound results in increased activity of protein:
- Cyp1a1, Cyp1a2 (PMID 15863256)
- Nr1i3 (PMID 21672546)

The compound results in increased expression of protein:
- Cyp2b10, Myc (PMID 21672546)

The compound results in decreased activity of protein:
- Foxa3 (PMID 11398193)

Interactions in context:
- NR1I3 gene mutant form inhibits the reaction [the compound results in increased expression of ABCC2 mRNA] (PMID 21672546)
- NR1I3 gene mutant form inhibits the reaction [the compound results in increased expression of ABCC4 mRNA] (PMID 21672546)
- AHR protein affects the reaction [the compound affects the expression of CYP1A1 mRNA] (PMID 12700417)
- NR1I3 gene mutant form inhibits the reaction [the compound results in increased expression of CYP2B10 mRNA] (PMID 21672546)
- NR1I3 gene mutant form inhibits the reaction [the compound results in increased expression of CYP2B10 protein] (PMID 21672546)
- NR1I3 gene mutant form inhibits the reaction [the compound results in increased expression of CYP2C29 mRNA] (PMID 21672546)
- NR1I3 gene mutant form inhibits the reaction [the compound results in increased expression of CYP3A11 mRNA] (PMID 21672546)
- NR1I3 gene mutant form inhibits the reaction [the compound results in increased expression of MYC mRNA] (PMID 21672546)
- NR1I3 gene mutant form inhibits the reaction [the compound results in increased expression of MYC protein] (PMID 21672546)
- NR1I3 gene mutant form inhibits the reaction [the compound results in increased expression of UGT1A1 mRNA] (PMID 21672546)
- NR1I3 protein results in increased susceptibility to the compound (PMID 21672546)
- the compound inhibits the reaction [Dexamethasone results in increased expression of TAT mRNA] (PMID 16267830)
- the compound inhibits the reaction [Glucocorticoids results in increased expression of TAT mRNA] (PMID 11443928, 12882633)
- the compound inhibits the reaction [Hydrocortisone results in increased activity of TAT protein] (PMID 16267830)

Compound: o-Aminoazotoluene (MeSH D009762)
